Organism: Escherichia coli K-12 MG1655
Source: ECMDB

## Reactions of these enzymes among the pathway's metabolites
1. N-Acetylglutamic acid + Adenosine triphosphate => Adenosine diphosphate + N-Acetyl-L-glutamyl 5-phosphate + ADP; enzyme: Acetylglutamate kinase (argB)
2. N-Acetyl-L-glutamyl 5-phosphate + NADPH + Hydrogen Ion => N-Acetyl-L-glutamate 5-semialdehyde + Phosphate + NADP; enzyme: N-acetyl-gamma-glutamyl-phosphate reductase (argC)
3. N-Acetylornithine + Water => Ornithine + Acetic acid; enzyme: Acetylornithine deacetylase (argE)
4. Succinic acid semialdehyde + NAD + Water => 2 Hydrogen Ion + NADH + Succinic acid; enzyme: Aldehyde dehydrogenase-like protein yneI (yneI), Succinate-semialdehyde dehydrogenase [NADP+] (gabD)
5. Adenosine triphosphate + Citrulline + L-Aspartic acid => Pyrophosphate + Adenosine monophosphate + Argininosuccinic acid; enzyme: Argininosuccinate synthase (argG)
6. Argininosuccinic acid => Fumaric acid + L-Arginine; enzyme: Argininosuccinate lyase (argH)
7. L-Arginine + Succinyl-CoA => Coenzyme A + Hydrogen ion + N2-succinyl-L-arginine; enzyme: Arginine N-succinyltransferase (astA)
8. L-Arginine => Agmatine + Carbon dioxide (PMID 22102590); enzyme: Biodegradative arginine decarboxylase (adiA)
9. Agmatine + Water => Urea + Putrescine; enzyme: Agmatinase (speB)
10. 4-(γ-glutamylamino)butanal + Water + NADP => 4-(Glutamylamino) butanoate + 2 Hydrogen Ion + NADPH; enzyme: Gamma-glutamyl-gamma-aminobutyraldehyde dehydrogenase (puuC)
11. N2-Succinyl-L-glutamic acid 5-semialdehyde + NAD + Water => N2-succinylglutamate + NADH + Hydrogen ion; enzyme: N-succinylglutamate 5-semialdehyde dehydrogenase (astD)
12. N2-succinylglutamate + Water => Succinic acid + L-Glutamate; enzyme: Succinylglutamate desuccinylase (astE)
13. Succinic acid semialdehyde + Water + NADP => NADPH + 2 Hydrogen Ion + Succinic acid; enzyme: Succinate-semialdehyde dehydrogenase [NADP+] (gabD)

## Proteins
4-aminobutyrate aminotransferase (gabT, b2662, P22256); 4-aminobutyrate aminotransferase_ (puuE, b1302, P50457); Acetylglutamate kinase (argB, b3959, P0A6C8); Acetylornithine deacetylase (argE, b3957, P23908); Acetylornithine/succinyldiaminopimelate aminotransferase (argD, b3359, P18335); Agmatinase (speB, b2937, P60651); Aldehyde dehydrogenase-like protein yneI (yneI, b1525, P76149); Arginine N-succinyltransferase (astA, b1747, P0AE37); Argininosuccinate lyase (argH, b3960, P11447); Argininosuccinate synthase (argG, b3172, P0A6E4); Biodegradative arginine decarboxylase (adiA, b4117, P28629); Carbamoyl-phosphate synthase large chain (carB, b0033, P00968); Carbamoyl-phosphate synthase small chain (carA, b0032, P0A6F1); Gamma-aminobutyraldehyde dehydrogenase (ydcW, b1444, P77674); Gamma-glutamyl-gamma-aminobutyraldehyde dehydrogenase (puuC, b1300, P23883); Gamma-glutamyl-gamma-aminobutyrate hydrolase (puuD, b1298, P76038); Gamma-glutamylputrescine oxidoreductase (puuB, b1301, P37906); Gamma-glutamylputrescine synthetase (puuA, b1297, P78061); N-acetyl-gamma-glutamyl-phosphate reductase (argC, b3958, P11446); N-succinylarginine dihydrolase (astB, b1745, P76216); N-succinylglutamate 5-semialdehyde dehydrogenase (astD, b1746, P76217); Ornithine carbamoyltransferase chain F (argF, b0273, P06960); Ornithine carbamoyltransferase chain I (argI, b4254, P04391); Putrescine aminotransferase (patA, b3073, P42588); Succinate-semialdehyde dehydrogenase [NADP+] (gabD, b2661, P25526); Succinylglutamate desuccinylase (astE, b1744, P76215); Succinylornithine transaminase (astC, b1748, P77581)

## Metabolites
N2-succinyl-L-arginine; N2-succinylglutamate; 4-(Glutamylamino) butanoate; 4-(γ-glutamylamino)butanal; 4-Aminobutyraldehyde; ADP; Acetic acid; Acetyl-CoA; Adenosine monophosphate; Adenosine triphosphate; Agmatine; Ammonium; Argininosuccinic acid; Carbamoylphosphate; Carbon dioxide; Citrulline; Coenzyme A; Fumaric acid; Hydrogen carbonate; Hydrogen ion; Hydrogen peroxide; L-Arginine; L-Aspartic acid; L-Glutamate; L-Glutamine; N-Acetyl-L-glutamate 5-semialdehyde; N-Acetyl-L-glutamyl 5-phosphate; N-Acetylglutamic acid; N-Acetylornithine; N2-Succinyl-L-glutamic acid 5-semialdehyde; N2-Succinyl-L-ornithine; NAD; NADH; NADP; NADPH; Ornithine; Oxoglutaric acid; Oxygen; Phosphate; Putrescine; Pyrophosphate; Succinic acid; Succinic acid semialdehyde; Succinyl-CoA; Urea; Water; gamma-Aminobutyric acid; gamma-Glutamyl-L-putrescine

Pathway: arginine metabolism (PW000790)